One subsystem of OptFlux repository model iLB1027, a genome-scale metabolic model of an organism that the file does not name: 90 reactions and 37 genes.
The model file names no subsystems; reactions are grouped by the subsystem or pathway that their identifiers have in BiGG, VMH, KEGG or MetaCyc, so a group may be only a fragment of its pathway.

1. Triose Phosphate: Pi antiporter, chloroplast
   D-Glyceraldehyde 3-phosphate [cytoplasm] + Phosphate [chloroplast] → Phosphate [cytoplasm] + D-Glyceraldehyde 3-phosphate [chloroplast]
   Genes: ((G_307006 or G_305437) or G_308968) or G_303313

2. Dimethylallyl diphosphate transport from chloroplast to the cytosol
   Dimethylallyl diphosphate [chloroplast] → Dimethylallyl diphosphate [cytoplasm]

3. beta-Alanine transport, mitochondria
   beta-Alanine [cytoplasm] ⇌ Beta-alanine [mitochondrion]

4. 5-Methylthioadenosine transport from the chloroplast to cytosol
   5'-Methylthioadenosine [chloroplast] → 5'-Methylthioadenosine [cytoplasm]

5. 5-methylthioadenosine transport between mito and cytosol
   5'-Methylthioadenosine [cytoplasm] ⇌ 5'-Methylthioadenosine [mitochondrion]

6. Quinolinate transport from mitochondria to cytosol
   Quinolinate [mitochondrion] → Quinolinate [cytoplasm]

7. ATP/AMP antiporter: cytosol to peroxisome
   ATP [cytoplasm] + AMP [peroxisome] → AMP [cytoplasm] + ATP [peroxisome]
   Genes: G_305260

8. 2-Oxoadipate transport (Cytosol to mitochondria)
   2-Oxoadipate [cytoplasm] ⇌ 2-Oxoadipate [mitochondrion]

9. Glycine:Na+ symporter, mitochondrial
   Glycine [mitochondrion] + Sodium cation [mitochondrion] ⇌ Glycine [cytoplasm] + Sodium cation [cytoplasm]
   Genes: G_305039 or G_302456

10. Glycine:Na+ symporter, chloroplast
   Sodium cation [chloroplast] + Glycine [chloroplast] ⇌ Glycine [cytoplasm] + Sodium cation [cytoplasm]
   Genes: G_305039 or G_302456

11. Serine:Na+ symporter, mitochondrial
   L-Serine [mitochondrion] + Sodium cation [mitochondrion] ⇌ L-Serine [cytoplasm] + Sodium cation [cytoplasm]
   Genes: G_305039 or G_302456

12. Serine:Na+ symporter, chloroplast
   Sodium cation [chloroplast] + L-Serine [chloroplast] ⇌ L-Serine [cytoplasm] + Sodium cation [cytoplasm]
   Genes: G_305039 or G_302456

13. Alanine:Na+ symporter, mitochondrial
   L-Alanine [mitochondrion] + Sodium cation [mitochondrion] ⇌ Sodium cation [cytoplasm] + L-Alanine [cytoplasm]
   Genes: G_305039 or G_302456

14. Glutamate:Na+ symporter, chloroplast
   Sodium cation [chloroplast] + L-Glutamate [chloroplast] ⇌ Sodium cation [cytoplasm] + L-Glutamate [cytoplasm]
   Genes: G_305282 or G_302218

15. Glutamate:Na+ symporter, mitochondrial
   L-Glutamate [mitochondrion] + Sodium cation [mitochondrion] ⇌ Sodium cation [cytoplasm] + L-Glutamate [cytoplasm]
   Genes: G_305282 or G_302218

16. Threonine:Na+ symporter, chloroplast
   Sodium cation [chloroplast] + L-Threonine [chloroplast] ⇌ Sodium cation [cytoplasm] + L-Threonine [cytoplasm]
   Genes: G_305039 or G_302456

17. Threonine:Na+ symporter, mitochondrial
   L-Threonine [mitochondrion] + Sodium cation [mitochondrion] ⇌ Sodium cation [cytoplasm] + L-Threonine [cytoplasm]
   Genes: G_305039 or G_302456

18. Na+/H+ antiport
   Sodium cation [cytoplasm] + H+ [chloroplast] ⇌ Sodium cation [chloroplast] + H+ [cytoplasm]
   Genes: G_311576 or G_300667

19. Aspartate:Na+ symporter, chloroplast
   Sodium cation [chloroplast] + L-Aspartate [chloroplast] ⇌ Sodium cation [cytoplasm] + L-Aspartate [cytoplasm]
   Genes: G_305282 or G_302218

20. Aspartate:Na+ symporter, mitochondrial
   L-Aspartate [mitochondrion] + Sodium cation [mitochondrion] ⇌ Sodium cation [cytoplasm] + L-Aspartate [cytoplasm]
   Genes: G_305282 or G_302218

21. Pyrophosphate energized sodium ion pump
   Diphosphate [cytoplasm] + Sodium cation [cytoplasm] + H2O [cytoplasm] → H+ [cytoplasm] + 2 Phosphate [cytoplasm] + Sodium cation [extracellular space]
   Genes: G_307127

22. Phosphate/Na+ symport
   2 Sodium cation [extracellular space] + Phosphate [extracellular space] → 2 Sodium cation [cytoplasm] + Phosphate [cytoplasm]
   Genes: (((G_302310 or G_308561) or G_311206) or G_307662) or G_307288

23. Sulfate/Na+ symport
   Sulfate [extracellular space] + 2 Sodium cation [extracellular space] ⇌ Sulfate [cytoplasm] + 2 Sodium cation [cytoplasm]
   Genes: G_310248

24. Na+/H+ antiport
   H+ [cytoplasm] + Sodium cation [extracellular space] → H+ [extracellular space] + Sodium cation [cytoplasm]
   Genes: G_309481

25. Fatty acid transport (20:4(5Z,8Z,11Z,14Z)) (Cytosol to peroxisome; ATP dependent)
   ATP [cytoplasm] + H2O [cytoplasm] + (5Z,8Z,11Z,14Z)-eicosatetraenoic acid [cytoplasm] → (5Z,8Z,11Z,14Z)-eicosatetraenoic acid [peroxisome] + ADP [cytoplasm] + H+ [cytoplasm] + Phosphate [cytoplasm]
   Genes: G_302726

26. Amino acid transporter (Phe-L), mitochondrial
   L-Phenylalanine [mitochondrion] + H+ [mitochondrion] ⇌ H+ [cytoplasm] + L-Phenylalanine [cytoplasm]
   Genes: G_307217 or G_305002

27. NAD+/NADH antiporter: cytosol to peroxisome, step 1
   NAD+ [cytoplasm] → NAD+ [peroxisome]

28. Citrulline transport via diffusion, mitochondria
   L-Citrulline [cytoplasm] ⇌ L-Citrulline [mitochondrion]

29. Fatty acid transport,C16:1(9Z) (Plastid to cytosol)
   (9Z)-hexadecenoate [chloroplast] → (9Z)-hexadecenoate [cytoplasm]

30. Aspartate semialdehyde transport
   L-Aspartate 4-semialdehyde [chloroplast] → L-Aspartate 4-semialdehyde [cytoplasm]

31. NAD+ Transport from cytosol to mitochondria
   NAD+ [cytoplasm] → NAD+ [mitochondrion]

32. NAD+ transport from cytosol to chloroplast
   NAD+ [cytoplasm] → NAD+ [chloroplast]

33. 4-Methyl-2-oxopentanoate transport, mitochondria
   4-Methyl-2-oxopentanoate [cytoplasm] ⇌ 4-Methyl-2-oxopentanoate [mitochondrion]

34. choline transport to mito from cytoplasm
   Choline [mitochondrion] ⇌ Choline [cytoplasm]

35. Riboflavin transport
   Riboflavin [chloroplast] → Riboflavin [cytoplasm]

36. NADP Transport from chloroplast to cytosol
   NADP+ [chloroplast] → NADP+ [cytoplasm]

37. 5,10-Methylenetetrahydrofolate transport from the cytosol to the mitochondria
   5,10-Methylenetetrahydrofolate [cytoplasm] → 5,10-Methylenetetrahydrofolate [mitochondrion]
   Genes: G_308634

38. FADH2 transport from the chloroplast to the cytosol
   FADH2, reduced [chloroplast] → FADH2, reduced [cytoplasm]

39. Tetrahydrofolate transport from the cytosol to the mitochondria
   5,6,7,8-Tetrahydrofolate [cytoplasm] → 5,6,7,8-Tetrahydrofolate [mitochondrion]
   Genes: G_308634

40. Acetyl homocysteine transport from mitochondria to the cytosol
   S-Adenosyl-L-homocysteine [mitochondrion] → S-Adenosyl-L-homocysteine [cytoplasm]

41. Folate transport
   Folate [extracellular space] + H+ [extracellular space] ⇌ H+ [cytoplasm] + Folate [cytoplasm]

42. Glucose transport via diffusion (extracellular to cytosol)
   D-Glucose [extracellular space] ⇌ D-Glucose [cytoplasm]
   Genes: G_303119

43. 3-Carboxy-4-methyl-2-oxopentanoate transport, mitochondria
   3-Carboxy-4-methyl-2-oxopentanoate [cytoplasm] ⇌ 3-Carboxy-4-methyl-2-oxopentanoate [mitochondrion]

44. Putrescine transport between the cytosol and mitochondria
   Putrescine [cytoplasm] ⇌ Putrescine [mitochondrion]

45. Thiamine diphospjhate transport from the cytosol to the mitochondria
   Thiamin diphosphate [cytoplasm] → Thiamin diphosphate [mitochondrion]

46. 5,10-Methenyltetrahydrofolate transport, mitochondria
   H+ [cytoplasm] + 5,10-Methenyltetrahydrofolate [cytoplasm] ⇌ 5,10-Methenyltetrahydrofolate [mitochondrion] + H+ [mitochondrion]

47. Nitrite transport, extracellular
   Nitrite [extracellular space] ⇌ Nitrite [cytoplasm]
   Genes: G_301227

48. Nitrite transport, chloroplast
   Nitrite [cytoplasm] ⇌ Nitrite [chloroplast]

49. Dicarboxylate/tricarboxylate carrier (OAA:AKG), mitochondrial
   Oxaloacetate [cytoplasm] + 2-Oxoglutarate [mitochondrion] ⇌ Oxaloacetate [mitochondrion] + 2-Oxoglutarate [cytoplasm]
   Genes: G_307397

50. Dicarboxylate/tricarboxylate carrier (AKG:ICIT), mitochondrial
   Isocitrate [cytoplasm] + 2-Oxoglutarate [mitochondrion] ⇌ 2-Oxoglutarate [cytoplasm] + Isocitrate [mitochondrion]
   Genes: G_307397

51. Oxoglutarate/malate antiport, chloroplast
   L-Malate [chloroplast] + 2-Oxoglutarate [cytoplasm] ⇌ 2-Oxoglutarate [chloroplast] + L-Malate [cytoplasm]
   Genes: G_308994

52. Dicarboxylate/tricarboxylate carrier (MAL:AKG), mitochondrial
   L-Malate [cytoplasm] + 2-Oxoglutarate [mitochondrion] ⇌ 2-Oxoglutarate [cytoplasm] + L-Malate [mitochondrion]
   Genes: G_307397

53. Dicarboxylate/tricarboxylate carrier (AKG:CIT), mitochondrial
   2-Oxoglutarate [mitochondrion] + Citrate [cytoplasm] ⇌ Citrate [mitochondrion] + 2-Oxoglutarate [cytoplasm]
   Genes: G_307397

54. Dicarboxylate/tricarboxylate carrier (CIT:ICIT), mitochondrial
   Isocitrate [cytoplasm] + Citrate [mitochondrion] ⇌ Isocitrate [mitochondrion] + Citrate [cytoplasm]
   Genes: G_307397

55. Dicarboxylate/tricarboxylate carrier (MAL:CIT), mitochondrial
   L-Malate [cytoplasm] + Citrate [mitochondrion] ⇌ L-Malate [mitochondrion] + Citrate [cytoplasm]
   Genes: G_307397

56. Dicarboxylate/tricarboxylate carrier (OAA:CIT), mitochondrial
   Oxaloacetate [cytoplasm] + Citrate [mitochondrion] ⇌ Oxaloacetate [mitochondrion] + Citrate [cytoplasm]
   Genes: G_307397

57. Dicarboxylate/tricarboxylate carrier (MAL:OAA), mitochondrial
   Oxaloacetate [cytoplasm] + L-Malate [mitochondrion] ⇌ L-Malate [cytoplasm] + Oxaloacetate [mitochondrion]
   Genes: G_307397

58. Malate/oxaloacetate shuttle, chloroplast
   Oxaloacetate [cytoplasm] + L-Malate [chloroplast] ⇌ L-Malate [cytoplasm] + Oxaloacetate [chloroplast]

59. Dicarboxylate/tricarboxylate carrier (MAL:ICIT), mitochondrial
   L-Malate [cytoplasm] + Isocitrate [mitochondrion] ⇌ Isocitrate [cytoplasm] + L-Malate [mitochondrion]
   Genes: G_307397

60. Dicarboxylate/tricarboxylate carrier (OAA:ICIT), mitochondrial
   Oxaloacetate [cytoplasm] + Isocitrate [mitochondrion] ⇌ Isocitrate [cytoplasm] + Oxaloacetate [mitochondrion]
   Genes: G_307397

61. Amino acid transporter (His-L), chloroplast
   H+ [chloroplast] + L-Histidine [chloroplast] ⇌ H+ [cytoplasm] + L-Histidine [cytoplasm]
   Genes: G_310877

62. Fatty acid transport,C18:1(9Z) (Plastid to cytosol)
   (9Z)-octadecenoic acid (C18:1) [chloroplast] → (9Z)-octadecenoic acid (C18:1) [cytoplasm]

63. Mitochondrial pyruvate carrier
   H+ [cytoplasm] + Pyruvate [cytoplasm] ⇌ Pyruvate [mitochondrion] + H+ [mitochondrion]
   Genes: G_308679

64. Catnitine transport from the mitochondria to the cytosol
   L-Carnitine [mitochondrion] → L-Carnitine [cytoplasm]

65. Acetyl-l-carnitine:carnitine antiport (Peroxisome to cytosol)
   Acetyl-l-carnitine [peroxisome] + L-Carnitine [cytoplasm] → L-Carnitine [peroxisome] + Acetyl-l-carnitine [cytoplasm]

66. Acetyl-l-carnitine:carnitine antiport (Cytosol to mitochondira)
   L-Carnitine [mitochondrion] + Acetyl-l-carnitine [cytoplasm] → Acetyl-l-carnitine [mitochondrion] + L-Carnitine [cytoplasm]

67. Catnitine transport from the cytosol to the peroxisome
   L-Carnitine [cytoplasm] → L-Carnitine [peroxisome]

68. Pyrophosphate energized proton pump
   Diphosphate [cytoplasm] + H2O [cytoplasm] → H+ [extracellular space] + 2 Phosphate [cytoplasm]
   Genes: G_303618

69. Homocysteine transport between mito and cytosol
   L-Homocysteine [cytoplasm] ⇌ L-Homocysteine [mitochondrion]

70. Amino acid transporter (Lys-L), mitochondrial
   L-Lysine [mitochondrion] + H+ [mitochondrion] ⇌ H+ [cytoplasm] + L-Lysine [cytoplasm]
   Genes: G_310877

71. HMG CoA transport between mitochondria and cytosol
   (S)-3-Hydroxy-3-methylglutaryl-CoA [cytoplasm] ⇌ (S)-3-Hydroxy-3-methylglutaryl-CoA [mitochondrion]

72. SO3 transport, chloroplast
   Sulfite [cytoplasm] ⇌ Sulfite [chloroplast]

73. CMP transport, mitochondria
   CMP [cytoplasm] ⇌ CMP [mitochondrion]

74. CMP transport, chloroplast
   CMP [cytoplasm] ⇌ CMP [chloroplast]

75. NAD+/NADH antiporter: cytosol to peroxisome, step 2
   NADH [peroxisome] → NADH [cytoplasm]

76. Acetate transport
   Acetate [mitochondrion] → Acetate [cytoplasm]

77. Phosphoenolpyruvate:Pi antiporter, chloroplast
   Phosphoenolpyruvate [cytoplasm] + Phosphate [chloroplast] → Phosphate [cytoplasm] + Phosphoenolpyruvate [chloroplast]
   Genes: G_308968

78. Isopentenyl diphosphate transport to mitochondria from cytosol
   Isopentenyl diphosphate [cytoplasm] ⇌ Isopentenyl diphosphate [mitochondrion]

79. Fatty acid transport,C16:0 (Plastid to cytosol)
   Hexadecanoate (C16:0) [chloroplast] → Hexadecanoate (C16:0) [cytoplasm]

80. 3-(4-hydroxyphenyl)pyruvate mitochondrial transport via proton symport
   H+ [cytoplasm] + 3-(4-Hydroxyphenyl)pyruvate [cytoplasm] → 3-(4-Hydroxyphenyl)pyruvate [mitochondrion] + H+ [mitochondrion]

81. Amino acid transporter (Met-L), mitochondrial
   L-Methionine [mitochondrion] + H+ [mitochondrion] ⇌ L-Methionine [cytoplasm] + H+ [cytoplasm]
   Genes: G_307217 or G_305002

82. Magnesium cation transport
   Magnesium cation [extracellular space] → Magnesium cation [cytoplasm]
   Genes: G_309033

83. Magnesium cation transport from the cytosol to the chloroplast
   Magnesium cation [cytoplasm] → Magnesium cation [chloroplast]

84. COA/Dephospho-CoA antiport: mitochondria and cytosol
   CoA [cytoplasm] → CoA [mitochondrion]
   Genes: G_303138

85. CoA transport from cytosol to chloroplast
   CoA [cytoplasm] → CoA [chloroplast]

86. Cytochrome c oxidase Complex IV
   4 Ferrocytochrome c [mitochondrion] + Oxygen [mitochondrion] + 8 H+ [mitochondrion] → 4 H+ [cytoplasm] + 4 Ferricytochrome c [mitochondrion] + 2 H2O [mitochondrion]
   Genes: (((G_500178 and G_500176) and G_309740) and G_310398) or (((G_500178 and G_500176) and G_309740) and G_305786)

87. Dimethylglycine transport to mito from cytosol
   Dimethylglycine [cytoplasm] ⇌ Dimethylglycine [mitochondrion]

88. Fatty acid transport,C18:0 (Plastid to cytosol)
   Octadecanoate (C18:0) [chloroplast] → Octadecanoate (C18:0) [cytoplasm]

89. Acetoacetate transport from cytosol to the mitochondria
   Acetoacetate [cytoplasm] → Acetoacetate [mitochondrion]

90. Prephenate transport from the cytosol to the chloroplast
   Prephenate [cytoplasm] ⇌ Prephenate [chloroplast]

Subsystem: Transport